Organism: Escherichia coli O9:H4 (strain HS)

Sub-pathway: L-glutamate 5-semialdehyde from L-glutamate
Step 1 of 2: Glutamate 5-kinase, gene proB (EcHS_A0269), UniProt A7ZWK5, EC 2.7.2.11
  L-glutamate + ATP = L-glutamyl 5-phosphate + ADP [RHEA:14877]
  Location: Cytoplasm
  Evidence for the pathway: by sequence model
Step 2 of 2: Gamma-glutamyl phosphate reductase, gene proA (EcHS_A0270), UniProt A7ZWK6, EC 1.2.1.41
  L-glutamate 5-semialdehyde + phosphate + NADP(+) = L-glutamyl 5-phosphate + NADPH + H(+) [RHEA:19541]
  Location: Cytoplasm
  Function: Catalyzes the NADPH-dependent reduction of L-glutamate 5-phosphate into L-glutamate 5-semialdehyde and phosphate. The product spontaneously undergoes cyclization to form 1-pyrroline-5-carboxylate.
  Evidence for the pathway: by sequence model

Pathway: L-proline biosynthesis (amino-acid biosynthesis) in Escherichia coli O9:H4 (strain HS).
